Reaction: Fucosyl galactosylgloboside (homo sapiens) (MNXM8618) [side 1] = Fucosyl galactosylgloboside (homo sapiens) (MNXM8618) [side 2]
Mass and charge balanced. Transport between compartments.
Compounds:
- Fucosyl galactosylgloboside (homo sapiens) (MNXM8618; biggM:fucgalgbside_hs)

The same reaction in each source database:
- BiGG: Fucosyl galactosylgloboside (homo sapiens) [model boundary] = Fucosyl galactosylgloboside (homo sapiens) [extracellular]
- BiGG: Fucosyl galactosylgloboside (homo sapiens) [extracellular] = Fucosyl galactosylgloboside (homo sapiens) [cytosol]
- BiGG: Fucosyl galactosylgloboside (homo sapiens) [Golgi] = Fucosyl galactosylgloboside (homo sapiens) [cytosol]

Names: Fucosyl galactosylgloboside (homo sapiens) exchange; Transport of Fucosyl Galactosylgloboside; Fucgalgbside hs intracellular transport

Source identifiers: BiGG EX_fucgalgbside_hs_e, BiGG FUCGALGBSIDEte, BiGG FUCGALGBSIDEtg
MetaNetX MNXR99700
